RHEA:32647: erythromycin 3''-O-methyltransferase

Enzyme classification: EC 2.1.1.254, erythromycin 3''-O-methyltransferase
Equation: erythromycin C + S-adenosyl-L-methionine = erythromycin A + S-adenosyl-L-homocysteine + H(+)
Left side:
- erythromycin C [erythromycin C(1+)]: CHEBI:64258; formula C36H66NO13, charge 1; SMILES CC[C@H]1OC(=O)[C@H](C)[C@@H](O[C@H]2C[C@@](C)(O)[C@@H](O)[C@H](C)O2)[C@H](C)[C@@H](O[C@@H]2O[C@H](C)C[C@H]([NH+](C)C)[C@H]2O)[C@](C)(O)C[C@@H](C)C(=O)[C@H](C)[C@@H](O)[C@]1(C)O
- S-adenosyl-L-methionine [S-adenosyl-L-methionine zwitterion]: CHEBI:59789; formula C15H23N6O5S, charge 1; SMILES C[S+](CC[C@H]([NH3+])C(=O)[O-])C[C@H]1O[C@@H](n2cnc3c(N)ncnc32)[C@H](O)[C@@H]1O
Right side:
- erythromycin A [erythromycin A(1+)]: CHEBI:64268; formula C37H68NO13, charge 1; SMILES CC[C@H]1OC(=O)[C@H](C)[C@@H](O[C@H]2C[C@@](C)(OC)[C@@H](O)[C@H](C)O2)[C@H](C)[C@@H](O[C@@H]2O[C@H](C)C[C@H]([NH+](C)C)[C@H]2O)[C@](C)(O)C[C@@H](C)C(=O)[C@H](C)[C@@H](O)[C@]1(C)O
- S-adenosyl-L-homocysteine [S-adenosyl-L-homocysteine zwitterion]: CHEBI:57856; formula C14H20N6O5S, charge 0; SMILES Nc1ncnc2c1ncn2[C@@H]1O[C@H](CSCC[C@H]([NH3+])C(=O)[O-])[C@@H](O)[C@H]1O
- H(+) [hydron]: CHEBI:15378; formula H, charge 1; SMILES [H+]
Reaction SMILES (left to right): CC[C@H]1OC(=O)[C@H](C)[C@@H](O[C@H]2C[C@@](C)(O)[C@@H](O)[C@H](C)O2)[C@H](C)[C@@H](O[C@@H]2O[C@H](C)C[C@H]([NH+](C)C)[C@H]2O)[C@](C)(O)C[C@@H](C)C(=O)[C@H](C)[C@@H](O)[C@]1(C)O.C[S+](CC[C@H]([NH3+])C(=O)[O-])C[C@H]1O[C@@H](N2C=NC3=C2N=CN=C3N)[C@H](O)[C@@H]1O>>CC[C@H]1OC(=O)[C@H](C)[C@@H](O[C@H]2C[C@@](C)(OC)[C@@H](O)[C@H](C)O2)[C@H](C)[C@@H](O[C@@H]2O[C@H](C)C[C@H]([NH+](C)C)[C@H]2O)[C@](C)(O)C[C@@H](C)C(=O)[C@H](C)[C@@H](O)[C@]1(C)O.NC1=NC=NC2=C1N=CN2[C@@H]1O[C@H](CSCC[C@H]([NH3+])C(=O)[O-])[C@@H](O)[C@H]1O.[H+]
Status: approved, chemically balanced.
Gene Ontology function: GO:0102307 erythromycin 3''-o-methyltransferase activity
Cross-references: MetaCyc RXN-12923; KEGG R05520

Enzymes curated in Swiss-Prot (1 proteins, 1 organisms):
- Saccharopolyspora erythraea (strain ATCC 11635 / DSM 40517 / JCM 4748 / NBRC 13426 / NCIMB 8594 / NRRL 2338): eryG, Erythromycin 3''-O-methyltransferase (A4F7P5; experimental; PMID:2185226)

Literature: PMID:9353926, PMID:2185226
